Benzocaine
Mus musculus, Comparative Toxicogenomics Database, MeSH D001566

Benzocaine results in increased activity of protein:
- Il18, Il1a (PMID 15840424)

Interactions in context:
- [Benzocaine co-treated with Ionomycin co-treated with Tetradecanoylphorbol Acetate] results in decreased expression of IFNG protein (PMID 15588918)
- [Benzocaine co-treated with Ionomycin co-treated with Tetradecanoylphorbol Acetate] results in decreased expression of IL10 protein (PMID 15588918)
- [Benzocaine co-treated with Ionomycin co-treated with Tetradecanoylphorbol Acetate] results in decreased expression of IL2 protein (PMID 15588918)

Effects on cell and tissue processes:
- Benzocaine results in increased response to UV-A, in Skin (PMID 10808132)
